Pathway figure: Summary reaction schemes depicting the influence NAD+ biosynthesis pathway reactions on the tumor microenvironment (TME)
Paper: Biological Functions and Therapeutic Potential of NAD+ Metabolism in Gynecological Cancers. Subin Myong, et al. Cancers (Basel). 2024 Sep;16(17). PMC11394644, F3
Text mining of the figure suggests these Homo sapiens genes: NAPRT, NAMPT, PARP16, NMNAT2, NNMT

Caption: Summary reaction schemes depicting the influence NAD+ biosynthesis pathway reactions on the tumor microenvironment (TME). The TME often consists of (A) cancer cells, (B) T cells, and (C) cancer-associated fibroblasts. The interaction between NAD+-consuming enzymes and different cell types in the TME regulates various processes including tumorigenesis, progression, and metastasis in gynecologic cancers. Thus, the way NAD+ levels are maintained, in addition to the activity of the biosynthesis pathways, will trigger various processes in the context of the gynecological cancer tumor environments. Note. “↑” indicates “increase in expression” and “↓” indicates “decrease in expression levels”. Created with BioRender.com accessed 22 August 2024
